The structures of fairy chemicals and their derivatives, and the novel purine metabolic pathway in rice
A Fairy Chemical, Imidazole-4-carboxamide, is Produced on a Novel Purine Metabolic Pathway in Rice. Hirohide Takemura, et al. Sci Rep. 2019;9:9899. PMC6616479, F1

The structures of fairy chemicals and their derivatives, and the novel purine metabolic pathway in rice. The routes indicated by black arrows were adapted from the KEGG (Kyoto Encyclopedia of Genes and Genomes) and those indicated by dash arrows were not clear in the plant. The blue straight arrows and structures show the pathway and metabolites found in the previous study,. The novel pathway found in this study and the compounds whose endogenous existence have proven in this study are described in red. AHX: 2-azahypoxanthine, AICA: 5-aminoimidazole-4-carboxamide, AICAR: AICA ribonucleotide, AOH: 2-aza-8-oxohypoxanthine, FAICAR: 5-formamidoimidazole-4-carboxamide ribonucleotide, ICA: imidazole-4-carboxamide, IMP: inosine monophosphate, PRPP: phosphoribosyl diphosphate, XMP: xanthosine monophosphate.

Automatic matches of the figure's words to Homo sapiens gene names (unchecked): BRAP, EMP2
